Working model depicts that IAV‐induced ferroptosis via the MVP‐IRF1‐FSP1 pathway
MVP Inhibits Influenza A Virus‐Induced Ferroptosis by Targeting IRF1 and Increasing FSP1 Activity. Yingbo Chen, et al. Adv Sci (Weinh). 2026 May;13(26). PMC13159135, F8

Working model depicts that IAV‐induced ferroptosis via the MVP‐IRF1‐FSP1 pathway. During IAV infection, MVP interacts with TRAF6 to destabilize its interaction with IRF1. As a result, non‐ubiquitinated IRF1 translocates to the cell nucleus, suppressing FSP1 at the transcription level (blue arrow). On the other hand, IAV infection induces interactions between IRF1 and NMT2 and between IRF1 and TRIM21, thereby releasing MVP and FSP1. As a result, non‐ubiquitinated and non‐myristoylated FSP1 do not translocate to the membrane, leading to ferroptosis

Possible Homo sapiens genes, matched automatically to the figure's text: TRIM21, TRAF6, IRF1, MVP, NMT2
